A human disease entry

Genes:
FOXC2 (forkhead box C2)

The disease described above: Lymphedema-distichiasis syndrome
KEGG disease H02167
Category: Congenital malformation

Lymphedema-distichiasis syndrome (LD) is an autosomal dominant disorder, characterized by late childhood or pubertal onset lymphedema of the limbs and double row of eyelashes. LD has been reported to be caused by mutations in the forkhead transcription factor, FOXC2.

Classification:
Human diseases in ICD-11 classification > 11 Diseases of the circulatory system > Disorders of lymphatic vessels or lymph nodes > BD93  Lymphoedema

Cross-references:
ICD-11: BD93.0
MeSH: C537710
OMIM: 153400

References:
Finegold DN et al. Truncating mutations in FOXC2 cause multiple lymphedema syndromes. Hum Mol Genet 10:1185-9 (2001) doi:10.1093/hmg/10.11.1185
Vreeburg M et al. Lymphedema-distichiasis syndrome: a distinct type of primary lymphedema caused by mutations in the FOXC2 gene. Int J Dermatol 47 Suppl 1:52-5 (2008) doi:10.1111/j.1365-4632.2008.03962.x
